PKH1
Saccharomyces cerevisiae S288C, Gene Ontology annotations (SGD)

Regulator gene: S000002898, serine/threonine protein kinase PKH1

Targets (1):
- YPK1 (S000001609), serine/threonine protein kinase YPK1: target of protein serine/threonine kinase activity, direct assay, PMID 10074427
